bryostatin 1
Mus musculus, Comparative Toxicogenomics Database, MeSH C046785

Effects on cell and tissue processes:
- bryostatin 1 inhibits the reaction [ginsenoside Re inhibits the reaction [[3-Pyridinecarboxylic acid, 1,4-dihydro-2,6-dimethyl-5-nitro-4-(2-(trifluoromethyl)phenyl)-, Methyl ester results in increased microglial cell activation] which results in increased expression of AIF1 protein]], in CA1 Region, Hippocampal (PMID 37308051)
- bryostatin 1 inhibits the reaction [ginsenoside Re inhibits the reaction [3-Pyridinecarboxylic acid, 1,4-dihydro-2,6-dimethyl-5-nitro-4-(2-(trifluoromethyl)phenyl)-, Methyl ester results in increased neuron death]], in CA1 Region, Hippocampal, Pyramidal Cells (PMID 37308051)
